Curated chemical-gene interactions, Comparative Toxicogenomics Database
Organism: Homo sapiens

Effects on cell and tissue processes:
- the compound inhibits the reaction [Isoproterenol results in increased regulation of heart rate], in Heart (PMID 2570700)

Compound: diprafenone (MeSH C047546)
